MAPKBP1 (mitogen-activated protein kinase binding protein 1)
Signalling relations curated in SPIKE. Organism: Homo sapiens.

- Interacts with: APTX (Y2H) [PMID 16713569, 17145710]